Aqp5 (MGI:MGI:106215)
Organism: Mus musculus
Type: Gene Ontology causal activity model

Annotated activities:
- Aqp5 acts causally upstream of or within water transport (occurs in cornea epithelium) [mutant phenotype: PMID 15557451]
- Aqp5 acts causally upstream of or within saliva secretion [mutant phenotype: PMID 15647389]
- Aqp5 acts causally upstream of or within camera-type eye morphogenesis [mutant phenotype: PMID 11891232]
- Aqp5 acts causally upstream of or within water transport [author statement supported by traceable reference: PMID 11066060]
- Aqp5 has protein binding; input Mup4 [physical interaction: PMID 18696337]
- Aqp5 has protein binding; input Pip [physical interaction: PMID 18696337]
- Aqp5 has water channel activity [author statement supported by traceable reference: PMID 11066060]
Other statements:
- Aqp5 (located in apical plasma membrane (part of epithelial cell of lung)) [direct assay: PMID 11707570]
- Aqp5 (located in apical plasma membrane (part of lacrimal gland)) [direct assay: PMID 18696337]
- Aqp5 (located in basal plasma membrane (part of epithelial cell of lung)) [direct assay: PMID 11707570]
- Aqp5 (located in basal plasma membrane (part of epithelial cell)) [direct assay: PMID 12042359]
- Aqp5 (located in endoplasmic reticulum) [direct assay: PMID 16107722]
- Aqp5 (located in microvillus (part of epithelial cell of lung)) [direct assay: PMID 11707570]
- Aqp5 (located in not plasma membrane) [direct assay: PMID 16107722]
- Aqp5 (located in plasma membrane (part of corneal epithelial cell; part of cornea epithelium)) [direct assay: PMID 11891232]
- Aqp5 (located in plasma membrane (part of epithelial cell)) [direct assay: PMID 12042359]
- Aqp5 (located in plasma membrane) [author statement supported by traceable reference: PMID 11066060]